# Fanconi anemia pathway - Homo sapiens (human)
KEGG pathway hsa03460
Organism: Homo sapiens (human) (Eukaryotes > Animals > Mammals > Primates)
Class: Genetic Information Processing > Replication and repair

The Fanconi anemia pathway is required for the efficient repair of damaged DNA, especially interstrand cross-links (ICLs). DNA ICL is directly recognized by FANCM and associated proteins, that recruit the FA core complex. The FA core complex monoubiquitinates FANCD2 and FANCI. The monoubiquitinated FANCD2/FANCI becomes an active form and interacts with a series of DNA repair proteins and facilitates downstream repair pathways. Fanconi anemia is caused by mutations in one of at least 13 FA genes and is characterized by congenital growth abnormalities, bone marrow failure and cancer predisposition.

## Interactions and regulation
* Key: -> activation, -| inhibition, => induced expression, =| repressed expression, --- binding, -+- dissociation, ..> indirect effect, -/- lost interaction, ... state change.
* The complex of ATRIP + ATR phosphorylates FANCM, FANCA, FANCG and FANCI
* FANCM --- FAAP24; CENPX/CENPS/CENPS-CORT
* FAAP24 --- TELO2
* TELO2 -> ATR
* ATR phosphorylates BRCA1
* the complex of USP1 + WDR48 -| FANCL
* The complex of FANCE + FANCF + FANCG + FANCL + FAAP100 + UBE2T + CENPX/CENPS/CENPS-CORT + FANCM + FANCA + FANCB + FAAP24 + HES1 + FANCC ubiquitinates FANCI and FANCD2
* FANCD2 -> BRCA2; FAN1
* BRCA2 -> RAD51
* FAN1 -> the complex of MLH1 + PMS2
* the complex of BLM + RMI1 + RMI2 + TOP3A/TOP3B --- FANCM; RPA4 group (RPA4, RPA1, RPA2, RPA3)
* BRIP1 --- the complex of PALB2 + BRCA2
* BRIP1 -> the complex of MLH1 + PMS2
* the complex of PALB2 + BRCA2 -> RAD51C

## Genes
* CENPS-CORT (100526739): CENPS-CORT readthrough [K11511]
* POLI (11201): DNA polymerase iota [K03510; EC 2.7.7.7]
* RMI2 (116028): RecQ mediated genome instability 2 [K15365]
* EME1 (146956): essential meiotic structure-specific endonuclease 1 [K10882; EC 3.1.22.-]
* EME2 (197342): essential meiotic structure-specific endonuclease subunit 2 [K10883]
* CENPX (201254): centromere protein X [K15360]
* ERCC1 (2067): ERCC excision repair 1, endonuclease non-catalytic subunit [K10849]
* ERCC4 (2072): ERCC excision repair 4, endonuclease catalytic subunit [K10848; EC 3.1.-.-]
* FANCA (2175): FA complementation group A [K10888]
* FANCC (2176): FA complementation group C [K10890]
* FANCD2 (2177): FA complementation group D2 [K10891]
* FANCE (2178): FA complementation group E [K10892]
* FANCB (2187): FA complementation group B [K10889]
* FANCF (2188): FA complementation group F [K10893]
* FANCG (2189): FA complementation group G [K10894]
* FAN1 (22909): FANCD2 and FANCI associated nuclease 1 [K15363; EC 3.1.21.-, 3.1.4.1]
* UBE2T (29089): ubiquitin conjugating enzyme E2 T [K13960; EC 2.3.2.23]
* RPA4 (29935): replication protein A4 [K10741]
* HES1 (3280): hes family bHLH transcription factor 1 [K06054]
* POLN (353497): DNA polymerase nu [K16618; EC 2.7.7.7]
* CENPS (378708): centromere protein S [K11511]
* MLH1 (4292): mutL homolog 1 [K08734]
* POLK (51426): DNA polymerase kappa [K03511; EC 2.7.7.7]
* REV1 (51455): REV1 DNA directed polymerase [K03515; EC 2.7.7.-]
* PMS2 (5395): PMS1 homolog 2, mismatch repair system component [K10858]
* POLH (5429): DNA polymerase eta [K03509; EC 2.7.7.7]
* ATR (545): ATR checkpoint kinase [K06640; EC 2.7.11.1]
* SLX1A (548593): structure-specific endonuclease subunit SLX1A [K15078; EC 3.6.1.-]
* FANCL (55120): FA complementation group L [K10606; EC 2.3.2.27]
* FANCI (55215): FA complementation group I [K10895]
* WDR48 (57599): WD repeat domain 48 [K15361]
* FANCM (57697): FA complementation group M [K10896]
* RAD51 (5888): RAD51 recombinase [K04482]
* RAD51C (5889): RAD51 paralog C [K10870]
* REV3L (5980): REV3 like, DNA directed polymerase zeta catalytic subunit [K02350; EC 2.7.7.7]
* RPA1 (6117): replication protein A1 [K07466]
* RPA2 (6118): replication protein A2 [K10739]
* RPA3 (6119): replication protein A3 [K10740]
* BLM (641): BLM RecQ like helicase [K10901; EC 5.6.2.4]
* BRCA1 (672): BRCA1 DNA repair associated [K10605; EC 2.3.2.27]
* BRCA2 (675): BRCA2 DNA repair associated [K08775]
* TOP3A (7156): DNA topoisomerase III alpha [K03165; EC 5.6.2.1]
* USP1 (7398): ubiquitin specific peptidase 1 [K11832; EC 3.4.19.12]
* SLX1B (79008): structure-specific endonuclease subunit SLX1B [K15078; EC 3.6.1.-]
* PALB2 (79728): partner and localizer of BRCA2 [K10897]
* RMI1 (80010): RecQ mediated genome instability 1 [K10990]
* MUS81 (80198): MUS81 structure-specific endonuclease subunit [K08991; EC 3.1.22.-]
* FAAP100 (80233): FA core complex associated protein 100 [K10993]
* BRIP1 (83990): BRCA1 interacting DNA helicase 1 [K15362; EC 5.6.2.3]
* ATRIP (84126): ATR interacting protein [K10905]
* SLX4 (84464): SLX4 structure-specific endonuclease subunit [K10484]
* TOP3B (8940): DNA topoisomerase III beta [K03165; EC 5.6.2.1]
* FAAP24 (91442): FA core complex associated protein 24 [K10898]
* TELO2 (9894): telomere maintenance 2 [K11137]

## Network elements
* Double Holliday junction dissolution (N01447): BLM == TOP3A == RMI
* Double Holliday junction resolution (N01448): SLX == MUS81+EME1 == GEN1
* Fanconi anemia pathway (N01464): FANCM+TOPBP1+MHF+FAAP24 -> ATR -> FAcore == FANCL+UBE2T -> FANCD2+FANCI+Ub
* Lesion bypass by TLS and DSB formation (N01465): FANCD2+FANCI+Ub -> FAN1 == SLX+MUS81+EME1 == ERCC4+ERCC1+SNM1A -> REV1,REV3L,REV7
* Homologous recombination in ICLR (N01466): FANCD2+FANCI+Ub -> BRCA1+BARD1 == BRIP1 == BRCA2+PALB2+DSS1 == RPA == HROB+MCM8+MCM9
* RAD51 -dsDNA destabilization (N01539): RFWD3 -| RPA,RAD51 == BCDX2+HELQ

## Drugs
* Emzadirib (USAN)

## Related pathways
* Mismatch repair; Homologous recombination

## References
* Jacquemont C and Taniguchi T. The Fanconi anemia pathway and ubiquitin. BMC Biochem 8 Suppl 1:S10 (2007) doi:10.1186/1471-2091-8-S1-S10
* Bhagwat N et al. XPF-ERCC1 participates in the Fanconi anemia pathway of cross-link repair. Mol Cell Biol 29:6427-37 (2009) doi:10.1128/MCB.00086-09
* Deans AJ and West SC. DNA interstrand crosslink repair and cancer. Nat Rev Cancer 11:467-80 (2011) doi:10.1038/nrc3088
* Deans AJ and West SC. FANCM connects the genome instability disorders Bloom's Syndrome and Fanconi Anemia. Mol Cell 36:943-53 (2009) doi:10.1016/j.molcel.2009.12.006
* Muniandy PA et al. DNA interstrand crosslink repair in mammalian cells: step by step. Crit Rev Biochem Mol Biol 45:23-49 (2010) doi:10.3109/10409230903501819
* Ciccia A et al. Structural and functional relationships of the XPF/MUS81 family of proteins. Annu Rev Biochem 77:259-87 (2008) doi:10.1146/annurev.biochem.77.070306.102408
